PDYN: pathway-derived functional interactions
Reactome functional interaction network. Organism: Homo sapiens.

- PDYN acts on [catalysis, same complex, shared input] GNB1, GNG2.
- PDYN acts on and is acted on by [catalysis, same complex, shared input] GNA11, GNA14, GNA15, GNAQ.
- PDYN is acted on by [expression control] JUN.
- PDYN is functionally linked, without direction, to [same complex, shared input] GNAI1, GNAI2, GNAI3, GNAT3, OPRD1, OPRK1, OPRM1.
- PDYN is inhibited by (-) [inhibition] GPSM1, GPSM3.